Left side:
- D-ribulose 5-phosphate [D-ribulose 5-phosphate(2−)]: CHEBI:58121; formula C5H9O8P, charge -2; SMILES O=C(CO)[C@H](O)[C@H](O)COP(=O)([O-])[O-]
- CTP [CTP(4−)]: CHEBI:37563; formula C9H12N3O14P3, charge -4; SMILES Nc1ccn([C@@H]2O[C@H](COP(=O)([O-])OP(=O)([O-])OP(=O)([O-])[O-])[C@@H](O)[C@H]2O)c(=O)n1
- H(+) [hydron]: CHEBI:15378; formula H, charge 1; SMILES [H+]
Right side:
- CDP-D-ribulose [CDP-D-ribulose(2−)]: CHEBI:137524; formula C14H21N3O15P2, charge -2; SMILES Nc1ccn([C@@H]2O[C@H](COP(=O)([O-])OP(=O)([O-])OC[C@@H](O)[C@@H](O)C(=O)CO)[C@@H](O)[C@H]2O)c(=O)n1
- diphosphate [diphosphate(3−)]: CHEBI:33019; formula HO7P2, charge -3; SMILES O=P([O-])([O-])OP(=O)([O-])O
Reaction SMILES (left to right): O=C(CO)[C@H](O)[C@H](O)COP(=O)([O-])[O-].NC1=NC(=O)N([C@@H]2O[C@H](COP(=O)([O-])OP(=O)([O-])OP(=O)([O-])[O-])[C@@H](O)[C@H]2O)C=C1.[H+]>>NC1=NC(=O)N([C@@H]2O[C@H](COP(=O)([O-])OP(=O)([O-])OC[C@@H](O)[C@@H](O)C(=O)CO)[C@@H](O)[C@H]2O)C=C1.O=P([O-])([O-])OP(=O)([O-])O
Status: approved, chemically balanced.

Enzymes curated in Swiss-Prot (6 proteins, 6 organisms):
- Homo sapiens (Human): CRPPA, D-ribitol-5-phosphate cytidylyltransferase (A4D126; experimental; PMID:26687144)
- Bos taurus (Bovine): CRPPA, D-ribitol-5-phosphate cytidylyltransferase (E1BCH6; by similarity)
- Danio rerio (Zebrafish) (Brachydanio rerio): crppa, D-ribitol-5-phosphate cytidylyltransferase (A0JPF9; by similarity)
- Mus musculus (Mouse): Crppa, D-ribitol-5-phosphate cytidylyltransferase (Q5RJG7; by similarity)
- Rattus norvegicus (Rat): Crppa, D-ribitol-5-phosphate cytidylyltransferase (Q5S6T3; by similarity)
- Xenopus tropicalis (Western clawed frog) (Silurana tropicalis): crppa, D-ribitol-5-phosphate cytidylyltransferase (Q28CZ7; by similarity)

Literature: PMID:26687144

These participants make up RHEA:53612: D-ribulose 5-phosphate + CTP + H(+) = CDP-D-ribulose + diphosphate
